Reaction: Phosphatidylcholine + Sterol <-> Steryl ester + 1-Acyl-sn-glycero-3-phosphocholine (SABIO-RK)

Homo sapiens: phosphatidylcholine---sterol O-acyltransferase (EC 2.3.1.43), LCAT (P04180). Source: Effects of inhibitors of N-linked oligosaccharide processing on the secretion, stability, and activity of lecithin:cholesterol acyltransferase (PMID 1901219).
  Sterol + Phosphatidylcholine => Steryl ester + 1-Acyl-sn-glycero-3-phosphocholine; recombinant; pH 7.4, 37 °C; Km(Sterol) 0.0214 ± 0.003 M, Vmax 1.778e-10 ± 3.889e-11 M s^-1
  Sterol + Phosphatidylcholine => Steryl ester + 1-Acyl-sn-glycero-3-phosphocholine; inhibited by Castanospermine; recombinant; pH 7.4, 37 °C; Km(Sterol) 0.0193 ± 0.0033 M, concentration(Castanospermine) 0 to 0.7 mg/ml, Vmax 4.167e-11 ± 1.667e-11 M s^-1